RSN1 (SGD:S000004879)
GO-CAM causal activity model. Organism: Saccharomyces cerevisiae S288C.

Annotated activities:
- RSN1 has no recorded biological process [no data found: GO_REF:0000015]
- RSN1 has no recorded molecular function [no data found: GO_REF:0000015]
Other statements:
- RSN1 (located in cell periphery) [high throughput direct assay: PMID 26928762]
- RSN1 (located in endoplasmic reticulum) [high throughput direct assay: PMID 26928762]
- RSN1 (located in fungal-type vacuole membrane) [high throughput direct assay: PMID 19001347]
- RSN1 (located in membrane) [direct assay: PMID 17005914]